heterotrimeric G-protein GTPase
Rhea reaction RHEA:19669 (part 6 of 11)

Enzyme classification: EC 3.6.5.1, heterotrimeric G-protein GTPase; EC 3.6.5.n1, elongation factor 4; EC 3.6.5.2, small monomeric GTPase; EC 3.6.5.3, protein-synthesizing GTPase; EC 3.6.5.4, signal-recognition-particle GTPase; EC 3.6.5.5, dynamin GTPase; EC 3.6.5.6, tubulin GTPase
Equation: GTP + H2O = GDP + phosphate + H(+)
Participants:
- GTP [GTP(4−)]: CHEBI:37565; formula C10H12N5O14P3, charge -4; SMILES Nc1nc2c(ncn2[C@@H]2O[C@H](COP(=O)([O-])OP(=O)([O-])OP(=O)([O-])[O-])[C@@H](O)[C@H]2O)c(=O)[nH]1
- H2O [water]: CHEBI:15377; formula H2O, charge 0; SMILES O
- GDP [GDP(3−)]: CHEBI:58189; formula C10H12N5O11P2, charge -3; SMILES Nc1nc2c(ncn2[C@@H]2O[C@H](COP(=O)([O-])OP(=O)([O-])[O-])[C@@H](O)[C@H]2O)c(=O)[nH]1
- phosphate [hydrogenphosphate]: CHEBI:43474; formula HO4P, charge -2; SMILES O=P([O-])([O-])O
- H(+) [hydron]: CHEBI:15378; formula H, charge 1; SMILES [H+]
Reaction SMILES (left to right): NC1=NC2=C(N=CN2[C@@H]2O[C@H](COP(=O)([O-])OP(=O)([O-])OP(=O)([O-])[O-])[C@@H](O)[C@H]2O)C(=O)N1.[H]O[H]>>NC1=NC2=C(N=CN2[C@@H]2O[C@H](COP(=O)([O-])OP(=O)([O-])[O-])[C@@H](O)[C@H]2O)C(=O)N1.O=P([O-])([O-])O.[H+]
Status: approved, chemically balanced.
Gene Ontology function: GO:0003924 GTPase activity
Cross-references: Reactome R-HSA-8851494.6; EcoCyc RXN0-5462; MetaCyc RXN0-5462; KEGG R00335
Comment: RHEA:19669 part of RHEA:64904 RHEA:19669 part of RHEA:83279
Specific form of: a ribonucleoside 5'-triphosphate + H2O = a ribonucleoside 5'-diphosphate + phosphate + H(+) (RHEA:23680)

- Danio rerio (Zebrafish) (Brachydanio rerio): gfm2, Ribosome-releasing factor 2, mitochondrial (A0JMI9; physiological direction left-to-right; by sequence model); zgc:110179, Ras-like protein family member 11A-like (A1DZY4; by similarity); rasef, Ras and EF-hand domain-containing protein (A5WW21; physiological direction left-to-right; by similarity); zng1, Zinc-regulated GTPase metalloprotein activator 1 (B0R0B1; physiological direction left-to-right; by similarity); gtpbp8, GTP-binding protein 8 (B0S8I0; physiological direction left-to-right; by similarity); eif2s3, Eukaryotic translation initiation factor 2 subunit 3 (F1QGW6; by similarity); ran, GTP-binding nuclear protein Ran (P79735; physiological direction left-to-right; by similarity); nras, GTPase NRas (P79737; by similarity); gfm1, Elongation factor G, mitochondrial (Q08BB1; physiological direction left-to-right; by similarity); gbp4, Guanylate-binding protein 4 (Q1MT80; physiological direction left-to-right; curator inference; PMID:27363812); arl3, ADP-ribosylation factor-like protein 3 (Q1MTE5; physiological direction left-to-right; by similarity); rhot2, Mitochondrial Rho GTPase 2 (Q32LU1; physiological direction left-to-right; by similarity); gtpbp3, 5-taurinomethyluridine-[tRNA] synthase subunit GTPB3, mitochondrial (Q501Z5; physiological direction left-to-right; by similarity); opa1, Dynamin-like GTPase OPA1, mitochondrial (Q5U3A7; by similarity); rab4b, Ras-related protein Rab-4B (Q68EK7; physiological direction left-to-right; by similarity); rergla, Ras-related and estrogen-regulated growth inhibitor-like protein A (Q6DGN0; by similarity); rab18b, Ras-related protein Rab-18-B (Q6DHC1; physiological direction left-to-right; by similarity); rhoad, Rho-related GTP-binding protein RhoA-D (Q6DHE8; physiological direction left-to-right; by similarity); rhoab, Rho-related GTP-binding protein RhoA-B (Q6DHM9; physiological direction left-to-right; by similarity); rhoaa, Rho-related GTP-binding protein RhoA-A (Q6NUX8; physiological direction left-to-right; by similarity); rhot1a, Mitochondrial Rho GTPase 1-A (Q6NVC5; physiological direction left-to-right; by similarity); lsg1, Large subunit GTPase 1 homolog (Q6NY89; by similarity); rasl11b, Ras-like protein family member 11B (Q6P0U3; by similarity); eef2b, Elongation factor 2b (Q6P3J5; physiological direction left-to-right; by similarity); rab4a, Ras-related protein Rab-4A (Q6PHI9; physiological direction left-to-right; by similarity); gpn2, GPN-loop GTPase 2 (Q6PUR6; physiological direction left-to-right; by similarity); rap1b, Ras-related protein Rap-1b (Q6TEN1; by similarity); rabl3, Rab-like protein 3 (Q6TNS7; physiological direction left-to-right; by similarity); gpn3, GPN-loop GTPase 3 (Q6ZM63; physiological direction left-to-right; by similarity); dnm1l, Dynamin-1-like protein (Q7SXN5; by similarity); RASL12, Ras-like protein family member 12 (Q7SZ59; by similarity); rhoac, Rho-related GTP-binding protein RhoA-C (Q7T2E8; physiological direction left-to-right; by similarity); rab13, Ras-related protein Rab-13 (Q7T3A4; physiological direction left-to-right; by similarity); srp54, Signal recognition particle subunit SRP54 (Q7ZVN5; physiological direction left-to-right; by similarity); eef1a, Elongation factor 1-alpha (Q92005; physiological direction left-to-right; by similarity)
- Daucus carota (Wild carrot): ARF1, ADP-ribosylation factor 1 (P51822; by similarity); TBA, Tubulin alpha chain (Q9FT36; physiological direction left-to-right; by similarity)
- Debaryomyces hansenii (strain ATCC 36239 / CBS 767 / BCRC 21394 / JCM 1990 / NBRC 0083 / IGC 2968) (Yeast) (Torulaspora hansenii): DEHA2G13222g, GPN-loop GTPase 3 (Q6BI59; physiological direction left-to-right; by similarity); EFT1, Elongation factor 2 (Q6BJ25; physiological direction left-to-right; by similarity); GUF1, Translation factor GUF1, mitochondrial (Q6BMV8; by sequence model); SAR1, Small COPII coat GTPase SAR1 (Q6BVA7)
- Dechloromonas aromatica (strain RCB): lepA, Elongation factor 4 (Q47EG0; by sequence model); tuf1, Elongation factor Tu (Q47JA5; physiological direction left-to-right; by sequence model)
- Dehalococcoides mccartyi (strain ATCC BAA-2100 / JCM 16839 / KCTC 5957 / BAV1): tuf, Elongation factor Tu (A5FQQ5; physiological direction left-to-right; by sequence model); lepA, Elongation factor 4 (A5FR18; by sequence model)
- Dehalococcoides mccartyi (strain ATCC BAA-2266 / KCTC 15142 / 195) (Dehalococcoides ethenogenes (strain 195)): tuf, Elongation factor Tu (Q3Z7S9; physiological direction left-to-right; by sequence model); lepA, Elongation factor 4 (Q3Z864; by sequence model)
- Dehalococcoides mccartyi (strain CBDB1): lepA, Elongation factor 4 (Q3ZXK4; by sequence model); tuf, Elongation factor Tu (Q3ZXX3; physiological direction left-to-right; by sequence model)
- Deinococcus geothermalis (strain DSM 11300 / CIP 105573 / AG-3a): tuf1, Elongation factor Tu (Q1IX70; physiological direction left-to-right; by sequence model); lepA, Elongation factor 4 (Q1IXW5; by sequence model)
- Deinococcus radiodurans (strain ATCC 13939 / DSM 20539 / JCM 16871 / CCUG 27074 / LMG 4051 / NBRC 15346 / NCIMB 9279 / VKM B-1422 / R1): tufA, Elongation factor Tu (Q9R342; physiological direction left-to-right; by sequence model); ftsY, Signal recognition particle receptor FtsY (Q9RS67; by sequence model); lepA, Elongation factor 4 (Q9RV84; by sequence model)
- Deinonema sp: tuf, Elongation factor Tu (P33168; physiological direction left-to-right; by sequence model)
- Delftia acidovorans (strain DSM 14801 / SPH-1): lepA, Elongation factor 4 (A9BNJ8; by sequence model)
- Derbesia marina: tufA, Elongation factor Tu, chloroplastic (P50375; physiological direction left-to-right; by sequence model)
- Desulfitobacterium hafniense (strain DSM 10664 / DCB-2): lepA, Elongation factor 4 (B8FUP2; by sequence model); tuf, Elongation factor Tu (B8G1W4; physiological direction left-to-right; by sequence model)
- Desulfitobacterium hafniense (strain Y51): lepA, Elongation factor 4 (Q24SR6; by sequence model); tuf, Elongation factor Tu (Q250N4; physiological direction left-to-right; by sequence model)
- Desulforamulus reducens (strain ATCC BAA-1160 / DSM 100696 / MI-1) (Desulfotomaculum reducens): tuf, Elongation factor Tu (A4J0Z5; physiological direction left-to-right; by sequence model); lepA, Elongation factor 4 (A4J7F8; by sequence model)
- Desulforapulum autotrophicum (strain ATCC 43914 / DSM 3382 / VKM B-1955 / HRM2) (Desulfobacterium autotrophicum): tuf, Elongation factor Tu (C0Q9Y7; physiological direction left-to-right; by sequence model)
- Desulforudis audaxviator (strain MP104C): lepA, Elongation factor 4 (B1I6E0; by sequence model)
- Desulfosudis oleivorans (strain DSM 6200 / JCM 39069 / Hxd3) (Desulfococcus oleovorans): lepA, Elongation factor 4 (A9A0N0; by sequence model)
- Desulfotalea psychrophila (strain LSv54 / DSM 12343): lepA, Elongation factor 4 (Q6AL53; by sequence model); tuf2, Elongation factor Tu 2 (Q6AP73; physiological direction left-to-right; by sequence model); tuf1, Elongation factor Tu 1 (Q6AP86; physiological direction left-to-right; by sequence model)
- Desulfovibrio desulfuricans (strain ATCC 27774 / DSM 6949 / MB): tuf, Elongation factor Tu (B8J1A0; physiological direction left-to-right; by sequence model); lepA, Elongation factor 4 (B8J444; by sequence model)
- Desulfurococcus mucosus (Desulfurococcus mobilis): tuf, Elongation factor 1-alpha (P41203; physiological direction left-to-right; by sequence model)
- Dichelobacter nodosus (strain VCS1703A): tuf, Elongation factor Tu (A5EX84; physiological direction left-to-right; by sequence model)
- Dictyostelium discoideum (Social amoeba): guf1, Translation factor GUF1 homolog, mitochondrial (B0G189; by sequence model); arfA, ADP-ribosylation factor 1 (O00909; by similarity); racF1, Rho-related protein racF1 (O96390; physiological direction left-to-right; by similarity); rasD, Ras-like protein rasD (P03967; curator inference; PMID:18948008); eef1a1, Elongation factor 1-alpha (P0CT31; physiological direction left-to-right; by similarity); rasG, Ras-like protein rasG (P15064; curator inference; PMID:18948008); efbA, Elongation factor 2 (P15112; physiological direction left-to-right; by similarity); rapA, Ras-related protein rapA (P18613; by similarity); rasB, Ras-like protein rasB (P32252; curator inference; PMID:18948008); rasC, Ras-like protein rasC (P32253; curator inference; PMID:18948008); rasS, Ras-like protein rasS (P32254; by similarity); tubA, Tubulin alpha chain (P32255; physiological direction left-to-right; by similarity); rac1A, Rho-related protein rac1A (P34144; physiological direction left-to-right; by similarity); rac1B, Rho-related protein rac1B (P34145; physiological direction left-to-right; by similarity); rac1C, Rho-related protein rac1C (P34146; physiological direction left-to-right; by similarity); racA, Rho-related protein racA (P34147; physiological direction left-to-right; by similarity); racB, Rho-related protein racB (P34148; physiological direction left-to-right; by similarity); racC, Rho-related protein racC (P34149; physiological direction left-to-right; by similarity); racD, Rho-related protein racD (P34150; physiological direction left-to-right; by similarity); rab2A, Ras-related protein Rab-2A (P36409; physiological direction left-to-right; by similarity); rab14, Ras-related protein Rab-14 (P36410; physiological direction left-to-right; by similarity); rab7A, Ras-related protein Rab-7a (P36411; physiological direction left-to-right; by similarity); racE, Rho-related protein racE (Q23862; physiological direction left-to-right; by similarity); gpn1, GPN-loop GTPase 1 (Q54C25; physiological direction left-to-right; by similarity); rab18, Ras-related protein Rab-18 (Q54GY8; physiological direction left-to-right; by similarity); tufm, Elongation factor Tu, mitochondrial (Q54HB2; physiological direction left-to-right; by similarity); racM, Rho-related protein racM (Q54HZ7; physiological direction left-to-right; by similarity); dlpB, Dynamin-like protein B (Q54MH8); gpn3, GPN-loop GTPase 3 (Q54NK8; physiological direction left-to-right; by similarity); gpn2, GPN-loop GTPase 2 homolog (Q54TE7; physiological direction left-to-right; by similarity); eif2s3, Eukaryotic translation initiation factor 2 subunit 3 (Q54XD8; by similarity); eif5b, Eukaryotic translation initiation factor 5B (Q54XP6; by similarity); sarB, Small COPII coat GTPase SAR1B (Q54Y14; physiological direction left-to-right; by similarity); racN, Rho-related protein racN (Q54YY4; physiological direction left-to-right; by similarity); racO, Rho-related protein racO (Q54Z85; physiological direction left-to-right; by similarity); rheb, GTP-binding protein Rheb homolog (Q550Q4; physiological direction left-to-right; by similarity); sarA, Small COPII coat GTPase SAR1A (Q559R0; physiological direction left-to-right; by similarity); dlpC, Dynamin-like protein C (Q55AX0); rapC, Ras-related protein rapC (Q55BW0; by similarity); rasZ, Ras-like protein rasZ (Q55CA9; by similarity); rasU, Ras-like protein rasU (Q55CB0; by similarity); rasY, Ras-like protein rasY (Q55CB7; by similarity); rasX, Ras-like protein rasX (Q55CB8; by similarity); rasV, Ras-like protein rasV (Q55CB9; by similarity); rasW, Ras-like protein rasW (Q55CC0; by similarity); gfm1, Elongation factor G, mitochondrial (Q55E94; physiological direction left-to-right; by similarity); dlpA, Dynamin-like protein A (Q55F94); srp54, Signal recognition particle subunit SRP54 (Q75K18; physiological direction left-to-right; by similarity); DDB_G0274527, Zinc-regulated GTPase metalloprotein activator 1 (Q869Q0; physiological direction left-to-right; by similarity); rapB, Ras-related protein rapB (Q86L51; by similarity); racL, Rho-related protein racL (Q9GPQ8; physiological direction left-to-right; by similarity); racJ, Rho-related protein racJ (Q9GPQ9; physiological direction left-to-right; by similarity); racI, Rho-related protein racI (Q9GPR2; physiological direction left-to-right; by similarity); racH, Rho-related protein racH (Q9GPR7; physiological direction left-to-right; by similarity); racG, Rho-related protein racG (Q9GPS0; physiological direction left-to-right; by similarity); racF2, Rho-related protein racF2 (Q9GPS3; physiological direction left-to-right; by similarity)
- Dictyostelium purpureum (Slime mold): tuba, Tubulin alpha chain (A0AAL4; physiological direction left-to-right; by similarity)
- Dinoroseobacter shibae (strain DSM 16493 / NCIMB 14021 / DFL 12): tuf1, Elongation factor Tu (A8LLG2; physiological direction left-to-right; by sequence model); lepA, Elongation factor 4 (A8LR11; by sequence model)
- Diplobatis ommata (Ocellated electric ray) (Discopyge ommata): Ras-like GTP-binding protein O-RHO (P22122; physiological direction left-to-right; by similarity); Ras-related protein O-Krev (P22123; by similarity); Ras-related protein O-RAL (P22124; curator inference); Ras-related protein Rab-10 (P22127; physiological direction left-to-right; by similarity); Ras-related protein Rab-11B (P22129; physiological direction left-to-right; by similarity)
- Drosophila ananassae (Fruit fly): Ras85D, Ras-like protein 1 (B3M185; by similarity)
- Drosophila erecta (Fruit fly): Ras85D, Ras-like protein 1 (B3NZR4; by similarity)
- Drosophila grimshawi (Hawaiian fruit fly) (Idiomyia grimshawi): Ras85D, Ras-like protein 1 (B4JFU8; by similarity)
- Drosophila mauritiana (Fruit fly): Ras85D, Ras-like protein 1 (P83832; by similarity)
- Drosophila melanogaster sigma virus (isolate Drosophila/USA/AP30/2005) (DMelSV): L, RNA-directed RNA polymerase L (C6S3N3; by similarity)
- Drosophila mojavensis (Fruit fly): Ras85D, Ras-like protein 1 (B4KB60; by similarity)
- Drosophila persimilis (Fruit fly): Ras85D, Ras-like protein 1 (B4GFJ8; by similarity)
- Drosophila pseudoobscura pseudoobscura (Fruit fly): Ras85D, Ras-like protein 1 (Q295X7; by similarity); Cdc42, Cdc42 homolog (Q29HY3; by similarity)
- Drosophila sechellia (Fruit fly): Ras85D, Ras-like protein 1 (B4HKC7; by similarity)
- Drosophila simulans (Fruit fly): Ras85D, Ras-like protein 1 (P83831; by similarity); fzo, Transmembrane GTPase fzo (Q9N6P4; by similarity)
- Drosophila virilis (Fruit fly): Ras85D, Ras-like protein 1 (B4LY29; by similarity)
- Drosophila willistoni (Fruit fly): Ras85D, Ras-like protein 1 (B4NJ72; by similarity)
- Drosophila yakuba (Fruit fly): Ras85D, Ras-like protein 1 (B4PUP5; by similarity)
- Ectopseudomonas mendocina (strain ymp) (Pseudomonas mendocina): lepA, Elongation factor 4 (A4XSC1; by sequence model); tuf, Elongation factor Tu (A4XZ92; physiological direction left-to-right; by sequence model)
- Edwardsiella ictaluri (strain 93-146): lepA, Elongation factor 4 (C5BAI0; by sequence model)
- Ehrlichia canis (strain Jake): tuf1, Elongation factor Tu (Q3YRK7; physiological direction left-to-right; by sequence model); lepA, Elongation factor 4 (Q3YSC2; by sequence model)
- Ehrlichia chaffeensis (strain ATCC CRL-10679 / Arkansas): tuf1, Elongation factor Tu (Q2GFN6; physiological direction left-to-right; by sequence model); lepA, Elongation factor 4 (Q2GGA6; by sequence model)
- Ehrlichia ruminantium (strain Gardel): tuf1, Elongation factor Tu (Q5FFE6; physiological direction left-to-right; by sequence model); lepA, Elongation factor 4 (Q5FHQ1; by sequence model)
- Ehrlichia ruminantium (strain Welgevonden): tuf1, Elongation factor Tu (Q5HAS0; physiological direction left-to-right; by sequence model); lepA, Elongation factor 4 (Q5HBH4; by sequence model)
- Ehrlichia sennetsu (strain ATCC VR-367 / Miyayama) (Neorickettsia sennetsu): lepA, Elongation factor 4 (Q2GD00; by sequence model); tuf, Elongation factor Tu (Q2GD83; physiological direction left-to-right; by sequence model)
- Eimeria tenella (Coccidian parasite): tufA, Elongation factor Tu, apicoplast (Q33451; physiological direction left-to-right; by sequence model)
- Eleusine indica (Goosegrass) (Cynosurus indicus): TUBA1, Tubulin alpha-1 chain (O22347; physiological direction left-to-right; by similarity); TUBA2, Tubulin alpha-2 chain (O22348; physiological direction left-to-right; by similarity); TUBA3, Tubulin alpha-3 chain (O22349; physiological direction left-to-right; by similarity)
- Emiliania huxleyi (Coccolithophore) (Pontosphaera huxleyi): tufA, Elongation factor Tu, chloroplastic (Q4G342; physiological direction left-to-right; by sequence model)
- Encephalitozoon cuniculi (strain GB-M1) (Microsporidian parasite): ECU01_0700, Eukaryotic translation initiation factor 2 subunit gamma (O96719; by similarity); EFT1, Elongation factor 2 (Q8SQT7; physiological direction left-to-right; by similarity); TUB1, Tubulin alpha chain (Q8SRI6; physiological direction left-to-right; by similarity); SAR1, Small COPII coat GTPase SAR1 (Q8SS09)
- Encephalitozoon hellem (Microsporidian parasite): TUB1, Tubulin alpha chain (P92120; physiological direction left-to-right; by similarity)
- Entamoeba histolytica: EF-2, Elongation factor 2 (Q06193; physiological direction left-to-right; by similarity)
- Entamoeba histolytica (strain ATCC 30459 / HM-1:IMSS / ABRM): SRP54, Signal recognition particle subunit SRP54 (O15821; physiological direction left-to-right; by similarity); RACG, Rho-related protein racG (O76321; physiological direction left-to-right; by similarity); A-TUB, Tubulin alpha chain (P31017; physiological direction left-to-right; by similarity); RHO1, Ras-like GTP-binding protein RHO1 (P31021; physiological direction left-to-right; by similarity); RACA, Rho-related protein racA (Q24814; physiological direction left-to-right; by similarity); RACB, Rho-related protein racB (Q24815; physiological direction left-to-right; by similarity); RACC, Rho-related protein racC (Q24816; physiological direction left-to-right; by similarity); RACD, Rho-related protein racD (Q24817; physiological direction left-to-right; by similarity)
- Enterobacter sp. (strain 638): tuf1, Elongation factor Tu (A4W5A0; physiological direction left-to-right; by sequence model); lepA, Elongation factor 4 (A4WDE0; by sequence model)
- Enterococcus faecalis (strain ATCC 700802 / V583): lepA, Elongation factor 4 (Q831Z0; by sequence model); tuf, Elongation factor Tu (Q839G8; physiological direction left-to-right; by sequence model)
- Enteroctopus dofleini (North Pacific giant octopus) (Octopus dofleini): Tubulin alpha chain (Q06331; physiological direction left-to-right; by similarity)
- Equus caballus (Horse): EEF1A1, Elongation factor 1-alpha 1 (A2Q0Z0; physiological direction left-to-right; by similarity)
- Eremothecium gossypii (strain ATCC 10895 / CBS 109.51 / FGSC 9923 / NRRL Y-1056) (Yeast) (Ashbya gossypii): GUF1, Translation factor GUF1, mitochondrial (Q74ZG2; by sequence model); AGL117C, GPN-loop GTPase 3 (Q750Q9; physiological direction left-to-right; by similarity); TUB1, Tubulin alpha chain (Q752Y2; physiological direction left-to-right; by similarity); EFT1, Elongation factor 2 (Q754C8; physiological direction left-to-right; by similarity); SAR1, Small COPII coat GTPase SAR1 (Q755D7); RHO3, GTP-binding protein RHO3 (Q9HF51; physiological direction left-to-right; by similarity); RHO1, GTP-binding protein RHO1 (Q9HF54; physiological direction left-to-right; by similarity); CDC42, Cell division control protein 42 (Q9HF56; physiological direction left-to-right; by similarity); RHO4, GTP-binding protein RHO4 (Q9P8V0; physiological direction left-to-right; by similarity)
- Erwinia tasmaniensis (strain DSM 17950 / CFBP 7177 / CIP 109463 / NCPPB 4357 / Et1/99): lepA, Elongation factor 4 (B2VI44; by sequence model)
- Erythrobacter litoralis (strain HTCC2594): tuf, Elongation factor Tu (Q2N9A8; physiological direction left-to-right; by sequence model); lepA, Elongation factor 4 (Q2N9U6; by sequence model)
- Escherichia coli (strain 55989 / EAEC): lepA, Elongation factor 4 (B7LDG2; by sequence model)
- Escherichia coli (strain ATCC 8739 / DSM 1576 / NBRC 3972 / NCIMB 8545 / WDCM 00012 / Crooks): tuf1, Elongation factor Tu 1 (B1IPW0; physiological direction left-to-right; by sequence model); tuf2, Elongation factor Tu 2 (B1IVA7; physiological direction left-to-right; by sequence model); lepA, Elongation factor 4 (B1IVQ8; by sequence model)
- Escherichia coli (strain K12 / DH10B): lepA, Elongation factor 4 (B1XB43; by sequence model)
- Escherichia coli (strain K12 / MC4100 / BW2952): lepA, Elongation factor 4 (C4ZYJ2; by sequence model)
- Escherichia coli (strain SE11): lepA, Elongation factor 4 (B6I5E3; by sequence model)
- Escherichia coli (strain SMS-3-5 / SECEC): lepA, Elongation factor 4 (B1LP82; by sequence model)
- Escherichia coli (strain UTI89 / UPEC): tuf2, Elongation factor Tu 2 (Q1R5U4; physiological direction left-to-right; by sequence model); tuf1, Elongation factor Tu 1 (Q1R5Y2; physiological direction left-to-right; by sequence model); lepA, Elongation factor 4 (Q1R8G3; by sequence model)
- Escherichia coli O139:H28 (strain E24377A / ETEC): lepA, Elongation factor 4 (A7ZQ13; by sequence model); tuf1, Elongation factor Tu 1 (A7ZSL4; physiological direction left-to-right; by sequence model); tuf2, Elongation factor Tu 2 (A7ZUJ2; physiological direction left-to-right; by sequence model)
- Escherichia coli O157:H7: bipA, Large ribosomal subunit assembly factor BipA (P0A3B3; by sequence model); tufA, Elongation factor Tu (P0A6N3; physiological direction left-to-right; by sequence model); ffh, Signal recognition particle protein (P0AGD9; by sequence model); lepA, Elongation factor 4 (P60787; by sequence model)
- Escherichia coli O157:H7 (strain EC4115 / EHEC): lepA, Elongation factor 4 (B5Z143; by sequence model)
- Escherichia coli O17:K52:H18 (strain UMN026 / ExPEC): lepA, Elongation factor 4 (B7N6F7; by sequence model)
- Escherichia coli O1:K1 / APEC: lepA, Elongation factor 4 (A1AE99; by sequence model); tuf1, Elongation factor Tu 1 (A1AGM6; physiological direction left-to-right; by sequence model); tuf2, Elongation factor Tu 2 (A1AIF3; physiological direction left-to-right; by sequence model)
- Escherichia coli O45:K1 (strain S88 / ExPEC): lepA, Elongation factor 4 (B7MIQ4; by sequence model)
- Escherichia coli O6:H1 (strain CFT073 / ATCC 700928 / UPEC): bipA, Large ribosomal subunit assembly factor BipA (P0A3B1; by sequence model); tufA, Elongation factor Tu (P0A6N2; physiological direction left-to-right; by sequence model); ffh, Signal recognition particle protein (P0AGD8; by sequence model); lepA, Elongation factor 4 (P60786; by sequence model)
- Escherichia coli O6:K15:H31 (strain 536 / UPEC): tuf2, Elongation factor Tu 2 (Q0TA85; physiological direction left-to-right; by sequence model); tuf1, Elongation factor Tu 1 (Q0TCC0; physiological direction left-to-right; by sequence model); lepA, Elongation factor 4 (Q0TER9; by sequence model)
- Escherichia coli O7:K1 (strain IAI39 / ExPEC): lepA, Elongation factor 4 (B7NRM2; by sequence model)
- Escherichia coli O8 (strain IAI1): lepA, Elongation factor 4 (B7M8I2; by sequence model)
- Escherichia coli O81 (strain ED1a): lepA, Elongation factor 4 (B7MYK1; by sequence model)
- Escherichia coli O9:H4 (strain HS): lepA, Elongation factor 4 (A8A379; by sequence model); tuf1, Elongation factor Tu 1 (A8A5E6; physiological direction left-to-right; by sequence model); tuf2, Elongation factor Tu 2 (A8A779; physiological direction left-to-right; by sequence model)
- Escherichia fergusonii (strain ATCC 35469 / DSM 13698 / CCUG 18766 / IAM 14443 / JCM 21226 / LMG 7866 / NBRC 102419 / NCTC 12128 / CDC 0568-73): lepA, Elongation factor 4 (B7LUZ5; by sequence model)
- Euglena gracilis: tufA, Elongation factor Tu, chloroplastic (P02991; physiological direction left-to-right; by sequence model); TUBA, Tubulin alpha chain (P33625; physiological direction left-to-right; by similarity)
- Euglena longa (Euglenophycean alga) (Astasia longa): tufA, Elongation factor Tu, plastid (P14634; physiological direction left-to-right; by sequence model)
- Euplotes vannus (Marine ciliate) (Moneuplotes vannus): Tubulin alpha chain (P28268; physiological direction left-to-right; by similarity)
- Euplotoides octocarinatus (Freshwater ciliate) (Euplotes octocarinatus): Tubulin alpha chain (Q08114; physiological direction left-to-right; by similarity)
- European bat lyssavirus 1 (strain Bat/Germany/RV9/1968) (EBLV1): L, RNA-directed RNA polymerase L (A4UHQ2; by similarity)
- European bat lyssavirus 2 (strain Human/Scotland/RV1333/2002) (EBLV2): L, RNA-directed RNA polymerase L (A4UHQ7; by similarity)
- Exiguobacterium artemiae (strain DSM 17290 / CCUG 55495 / CIP 109462 / JCM 13490 / 255-15) (Exiguobacterium sibiricum): tuf, Elongation factor Tu (B1YGU8; physiological direction left-to-right; by sequence model); lepA, Elongation factor 4 (B1YKS5; by sequence model)
- Exiguobacterium sp. (strain ATCC BAA-1283 / AT1b): tuf, Elongation factor Tu (C4KZP9; physiological direction left-to-right; by sequence model); lepA, Elongation factor 4 (C4L433; by sequence model)
- Felis catus (Cat) (Felis silvestris catus): EEF1A1, Elongation factor 1-alpha 1 (Q66RN5; physiological direction left-to-right; by similarity)
- Fervidobacterium islandicum: tuf, Elongation factor Tu (O50340; physiological direction left-to-right; by sequence model)
- Fervidobacterium nodosum (strain ATCC 35602 / DSM 5306 / Rt17-B1): tuf, Elongation factor Tu (A7HM54; physiological direction left-to-right; by sequence model)
- Fibrobacter succinogenes (strain ATCC 19169 / S85): tuf1, Elongation factor Tu (P42475; physiological direction left-to-right; by sequence model)
- Finegoldia magna (strain ATCC 29328 / DSM 20472 / WAL 2508) (Peptostreptococcus magnus): lepA, Elongation factor 4 (B0S1G2; by sequence model)
- Flavobacterium johnsoniae (strain ATCC 17061 / DSM 2064 / JCM 8514 / BCRC 14874 / CCUG 350202 / NBRC 14942 / NCIMB 11054 / UW101) (Cytophaga johnsonae): tuf, Elongation factor Tu (A5FIJ9; physiological direction left-to-right; by sequence model); lepA, Elongation factor 4 (A5FLU8; by sequence model)
- Flavobacterium psychrophilum (strain ATCC 49511 / DSM 21280 / CIP 103535 / JIP02/86): tuf, Elongation factor Tu (A6GYU7; physiological direction left-to-right; by sequence model); lepA, Elongation factor 4 (A6H1S4; by sequence model)
- Flexistipes sinusarabici: tuf, Elongation factor Tu (P26184; physiological direction left-to-right; by sequence model)
- Francisella philomiragia subsp. philomiragia (strain ATCC 25017 / CCUG 19701 / FSC 153 / O#319-036): lepA, Elongation factor 4 (B0TW33; by sequence model); tuf, Elongation factor Tu (B0TX03; physiological direction left-to-right; by sequence model)
- Francisella tularensis subsp. holarctica (strain FTNF002-00 / FTA): lepA, Elongation factor 4 (A7N9A4; by sequence model); tuf, Elongation factor Tu (A7NEC7; physiological direction left-to-right; by sequence model)
- Francisella tularensis subsp. holarctica (strain LVS): tuf, Elongation factor Tu (Q2A1M0; physiological direction left-to-right; by sequence model); lepA, Elongation factor 4 (Q2A5X6; by sequence model)
- Francisella tularensis subsp. holarctica (strain OSU18): tuf, Elongation factor Tu (Q0BKB8; physiological direction left-to-right; by sequence model); lepA, Elongation factor 4 (Q0BP65; by sequence model)
- Francisella tularensis subsp. mediasiatica (strain FSC147): lepA, Elongation factor 4 (B2SEJ6; by sequence model); tuf, Elongation factor Tu (B2SFC9; physiological direction left-to-right; by sequence model)
- Francisella tularensis subsp. novicida (strain ATCC 15482 / CCUG 33449 / U112): lepA, Elongation factor 4 (A0Q453; by sequence model); tuf, Elongation factor Tu (A0Q874; physiological direction left-to-right; by sequence model)
- Francisella tularensis subsp. tularensis (strain FSC 198): lepA, Elongation factor 4 (Q14FW1; by sequence model); tuf, Elongation factor Tu (Q14JU2; physiological direction left-to-right; by sequence model)
- Francisella tularensis subsp. tularensis (strain SCHU S4 / Schu 4): lepA, Elongation factor 4 (Q5NEF8; by sequence model); tuf, Elongation factor Tu (Q5NID9; physiological direction left-to-right; by sequence model)
- Francisella tularensis subsp. tularensis (strain WY96-3418): tuf, Elongation factor Tu (A4IW92; physiological direction left-to-right; by sequence model); lepA, Elongation factor 4 (A4J080; by sequence model)
- Frankia alni (strain DSM 45986 / CECT 9034 / ACN14a): lepA, Elongation factor 4 (Q0RP81; by sequence model); tuf, Elongation factor Tu (Q0RRS3; physiological direction left-to-right; by sequence model)
- Frankia casuarinae (strain DSM 45818 / CECT 9043 / HFP020203 / CcI3): lepA, Elongation factor 4 (Q2JDK2; by sequence model); tuf, Elongation factor Tu (Q2JFH8; physiological direction left-to-right; by sequence model)
- Fusarium vanettenii (strain ATCC MYA-4622 / CBS 123669 / FGSC 9596 / NRRL 45880 / 77-13-4) (Fusarium solani subsp. pisi): GUF1, Translation factor GUF1, mitochondrial (C7ZA26; by sequence model)
- Fusobacterium nucleatum subsp. nucleatum (strain ATCC 25586 / DSM 15643 / BCRC 10681 / CIP 101130 / JCM 8532 / KCTC 2640 / LMG 13131 / VPI 4355): tuf, Elongation factor Tu (Q8R603; physiological direction left-to-right; by sequence model); lepA, Elongation factor 4 (Q8RFD1; by sequence model)
- Gallus gallus (Chicken): TUBA1A, Tubulin alpha-1A chain (P02552; physiological direction left-to-right; by similarity); Tubulin alpha-2 chain (P08070; physiological direction left-to-right; by similarity); HRAS, GTPase HRas (P08642; by similarity); Tubulin alpha-3 chain (P09642; physiological direction left-to-right; by similarity); Tubulin alpha-4 chain (P09643; physiological direction left-to-right; by similarity); Tubulin alpha-5 chain (P09644; physiological direction left-to-right; by similarity); Tubulin alpha-8 chain (P09645; physiological direction left-to-right; by similarity); ARF6, ADP-ribosylation factor 6 (P26990; physiological direction left-to-right; by similarity); RAN, GTP-binding nuclear protein Ran (P42558; physiological direction left-to-right; by similarity); GNAI1, Guanine nucleotide-binding protein G(i) subunit alpha-1 (P50146; physiological direction left-to-right; by similarity); ENTPD2, Ectonucleoside triphosphate diphosphohydrolase 2 (P79784; physiological direction left-to-right; by similarity); TUFM, Elongation factor Tu, mitochondrial (P84172; physiological direction left-to-right; by similarity); RAB6A, Ras-related protein Rab-6A (Q1KME6; physiological direction left-to-right; by similarity); NRAS, GTPase NRas (Q5F352; by similarity); RAB8A, Ras-related protein Rab-8A (Q5F470; physiological direction left-to-right; by similarity); OPA1, Dynamin-like GTPase OPA1, mitochondrial (Q5F499; by similarity); RAB33B, Ras-related protein Rab-33B (Q5ZHV1; physiological direction left-to-right; by similarity); RAB5B, Ras-related protein Rab-5B (Q5ZHW4; physiological direction left-to-right; by similarity); RAP1B, Ras-related protein Rap-1b (Q5ZHX1; by similarity); RAB10, Ras-related protein Rab-10 (Q5ZIT5; physiological direction left-to-right; by similarity); LSG1, Large subunit GTPase 1 homolog (Q5ZJD3; by similarity); RAB11A, Ras-related protein Rab-11A (Q5ZJN2; physiological direction left-to-right; by similarity); RABL3, Rab-like protein 3 (Q5ZKR4; physiological direction left-to-right; by similarity); RAB14, Ras-related protein Rab-14 (Q5ZKU5; physiological direction left-to-right; by similarity); RAB18, Ras-related protein Rab-18 (Q5ZLG1; physiological direction left-to-right; by similarity); RHOT1, Mitochondrial Rho GTPase 1 (Q5ZM73; physiological direction left-to-right; by similarity); RHOT2, Mitochondrial Rho GTPase 2 (Q5ZM83; physiological direction left-to-right; by similarity); EIF2S3, Eukaryotic translation initiation factor 2 subunit 3 (Q5ZMS3; by similarity); CDC42, Cell division control protein 42 homolog (Q90694; physiological direction left-to-right; by similarity); EEF2, Elongation factor 2 (Q90705; physiological direction left-to-right; by similarity); EEF1A, Elongation factor 1-alpha 1 (Q90835; physiological direction left-to-right; by similarity); RAB2A, Ras-related protein Rab-2A (Q90965; physiological direction left-to-right; by similarity); RAB5C, Ras-related protein Rab-5C (Q98932; physiological direction left-to-right; by similarity); RHOC, Rho-related GTP-binding protein RhoC (Q9PSX7; physiological direction left-to-right; by similarity)
- Gemmatimonas aurantiaca (strain DSM 14586 / JCM 11422 / NBRC 100505 / T-27): tuf, Elongation factor Tu (C1A6Q3; physiological direction left-to-right; by sequence model)
- Geobacillus sp. (strain WCH70): tuf, Elongation factor Tu (C5D3R5; physiological direction left-to-right; by sequence model)
- Geobacillus stearothermophilus (Bacillus stearothermophilus): tuf, Elongation factor Tu (O50306; physiological direction left-to-right; by sequence model)
- Geobacillus thermodenitrificans (strain NG80-2): tuf, Elongation factor Tu (A4IJI7; physiological direction left-to-right; by sequence model); lepA, Elongation factor 4 (A4IR35; by sequence model)
- Geobacter metallireducens (strain ATCC 53774 / DSM 7210 / GS-15): lepA, Elongation factor 4 (Q39US7; by sequence model); tuf1, Elongation factor Tu (Q39Y08; physiological direction left-to-right; by sequence model)
- Geobacter sp. (strain M21): lepA, Elongation factor 4 (C6DZ67; by sequence model)
- Geobacter sulfurreducens (strain ATCC 51573 / DSM 12127 / PCA): lepA, Elongation factor 4 (P60789; by sequence model); tuf1, Elongation factor Tu (Q748X8; physiological direction left-to-right; by sequence model)
- Geodia cydonium (Sponge): Ras-like protein (P24498; by similarity); SRP54, Signal recognition particle subunit SRP54 (Q8MZJ6; physiological direction left-to-right; by similarity)
- Geotalea daltonii (strain DSM 22248 / JCM 15807 / FRC-32) (Geobacter daltonii): lepA, Elongation factor 4 (B9M4U5; by sequence model)
- Geotalea uraniireducens (strain Rf4) (Geobacter uraniireducens): lepA, Elongation factor 4 (A5G4G3; by sequence model); tuf1, Elongation factor Tu (A5GAW4; physiological direction left-to-right; by sequence model)
- Giardia intestinalis (Giardia lamblia): SAR1, Small COPII coat GTPase SAR1 (Q8MQT8; physiological direction left-to-right; by similarity)
- Gibberella zeae (strain ATCC MYA-4620 / CBS 123657 / FGSC 9075 / NRRL 31084 / PH-1) (Wheat head blight fungus) (Fusarium graminearum): FGRRES_15740, GPN-loop GTPase 3 (Q4IQT8; physiological direction left-to-right; by similarity); TUB1, Tubulin alpha chain (Q5I2J3; physiological direction left-to-right; by similarity)
- Gloeobacter violaceus (strain ATCC 29082 / PCC 7421): tufA, Elongation factor Tu (P50064; physiological direction left-to-right; by sequence model); lepA, Elongation factor 4 (Q7NGX4; by sequence model)
- Gloeothece citriformis (strain PCC 7424) (Cyanothece sp. (strain PCC 7424)): tuf, Elongation factor Tu (B7K834; physiological direction left-to-right; by sequence model); lepA, Elongation factor 4 (B7KJX0; by sequence model)
- Gloeothece membranacea (strain PCC 6501 / SAG 26.84): tufA, Elongation factor Tu (P50063; physiological direction left-to-right; by sequence model)
- Gluconacetobacter diazotrophicus (strain ATCC 49037 / DSM 5601 / CCUG 37298 / CIP 103539 / LMG 7603 / PAl5): tuf, Elongation factor Tu (A9H3R7; physiological direction left-to-right; by sequence model); lepA, Elongation factor 4 (A9HG78; by sequence model)
- Gluconobacter oxydans (strain 621H) (Gluconobacter suboxydans): tuf, Elongation factor Tu (Q5FTY1; physiological direction left-to-right; by sequence model); lepA, Elongation factor 4 (Q5FUC2; by sequence model)
- Gonium pectorale (Green alga): tufA, Elongation factor Tu, chloroplastic (P50378; physiological direction left-to-right; by sequence model)
- Gossypium hirsutum (Upland cotton) (Gossypium mexicanum): RAC13, Rac-like GTP-binding protein RAC13 (Q41253; physiological direction left-to-right; by similarity); RAC9, Rac-like GTP-binding protein RAC9 (Q41254; physiological direction left-to-right; by similarity); Tubulin alpha-4 chain (Q6VAF9; physiological direction left-to-right; by similarity); Tubulin alpha-2 chain (Q6VAG0; physiological direction left-to-right; by similarity); Tubulin alpha-1 chain (Q6VAG1; physiological direction left-to-right; by similarity)
